EC 3.5.1.84: biuret amidohydrolase

Class: Hydrolases (EC 3.-.-.-) > Acting on carbon-nitrogen bonds, other than peptide bonds (EC 3.5.-.-) > In linear amides (EC 3.5.1.-)
Reaction catalysed:
- biuret + H2O = urea-1-carboxylate + NH4(+)
Rhea reactions: biuret + H2O = urea-1-carboxylate + NH4(+) (RHEA:17525)
Comments:
- The enzyme, characterized from the bacterium Rhizobium leguminosarum bv. viciae 3841, participates in the degradation of cyanurate, an intermediate in the degradation of s-triazide herbicides such as atrazine [2-chloro-4-(ethylamino)-6-(isopropylamino)-1,3,5-triazine].
- The substrate, biuret, forms by the spontaneous decarboxylation of 1-carboxybiuret in the absence of 1-carboxybiuret hydrolase.

Swiss-Prot proteins (1 in 1 organisms):
- Rhizobium johnstonii (strain DSM 114642 / LMG 32736 / 3841) (Rhizobium leguminosarum bv. viciae): biuH (Q1M7F4)
